Reaction: reduced [NADPH--hemoprotein reductase] (MNXM1090405) + leukotriene B4 (MNXM1368516) + O2 (MNXM735438) = oxidized [NADPH--hemoprotein reductase] (MNXM1090406) + 20-hydroxy-leukotriene B4 (MNXM727151) + H2O (WATER)
Not balanced or not checked.

The same reaction in each source database:
- Rhea: leukotriene B4 + reduced [NADPH--hemoprotein reductase] + O2 = 20-hydroxy-leukotriene B4 + oxidized [NADPH--hemoprotein reductase] + H2O + H(+)

Names: leukotriene-B4 20-monooxygenase
EC numbers: 1.14.14.94 (leukotriene-B4 20-monooxygenase)
Source identifiers: Rhea 22176
MetaNetX MNXR166195
